PET123 (SGD:S000005684)
Organism: Saccharomyces cerevisiae S288C
Type: Gene Ontology causal activity model

Annotated activities:
- PET123 acts in mitochondrial translation [PMID 11278769]
- PET123 has structural constituent of ribosome [PMID 11278769]
Other statements:
- PET123 (located in mitochondrion) [PMID 16823961]
- PET123 (part of mitochondrial small ribosomal subunit) [PMID 11278769]